MNXR130232: pancreatic ribonuclease

Reaction: adenosine + 3'-CMP = Cytidine monophosphate-adenine + H2O
Not balanced or not checked.
Compounds:
- adenosine (MNXM1105760; chebi:16335), C10H13N5O4, charge 0, SMILES NC1=NC=NC2=C1N=CN2[C@@H]1O[C@H](CO)[C@@H](O)[C@H]1O
- 3'-CMP (MNXM2182; chebi:60875), C9H12N3O8P, charge -2, SMILES NC1=NC(=O)N([C@@H]2O[C@H](CO)[C@@H](OP(=O)([O-])[O-])[C@H]2O)C=C1
- Cytidine monophosphate-adenine (MNXM167502; sabiorkM:26166)
- H2O (WATER; mnx:WATER), H2O, charge 0, SMILES [H]O[H]
EC numbers: 4.6.1.18 (pancreatic ribonuclease)

The same reaction in each source database:
- SABIO-RK 11044: H2O + Cytidine monophosphate-adenine = Adenosine + Cytidine 3'-phosphate
